Pathway figure: Functions of the cytoplasmic RNA sensors RIG-I and MDA-5: Key regulators of innate immunity
Paper: Functions of the cytoplasmic RNA sensors RIG-I and MDA-5: Key regulators of innate immunity. Paola M Barral, et al. Pharmacol Ther. ;124(2):219-234. PMC3165056, F3

Caption: Short dsRNA’s or 5’-triphosphate ssRNA’s activate RIG-I which associates with mitochondrial IPS-1 to trigger FADD/RIP1 (innateosome) controlled activation of the type I interferon genes. Longer RNA’s generated from picornaviruses trigger MDA5-mediated activation of type I IFN. The RIG-I/IPS-1 pathway also requires the assistance of STING to activate type I IFN, which resides in the endoplasmic reticulum (ER). STING may regulate the translocon composed of the TRAP complex and Sec61, which in turn may regulate exocyst-mediated stimulation of the TBK-1 pathway. STING also appears pivotal in regulating DNA-mediated triggering of type I IFN production.
